Exchange and demand reactions in Corynebacterium tuberculostearicum
Subsystem of Corynebacterium tuberculostearicum strain DSM 44922 (BioModels MODEL2407310001), a genome-scale metabolic model of Corynebacterium tuberculostearicum. It holds 195 reactions.

Boundary reactions, cytosol, leaves the system: Heme O C49H56FeN4O5; Siroheme C42H36FeN4O16.

Boundary reactions, extracellular space, both ways: 1,2-Diacyl-sn-glycerol (dihexadecanoyl, n-C16:0); 1,2-Diacyl-sn-glycerol (dioctadecanoyl, n-C18:0); (S)-Propane-1,2-diol; 1 Acyl sn glycerol hexadecanoate; 1 Acyl sn glycerol octadecanoate; 1 Acyl sn glycerol nC181d9; 1 Acyl sn glycerol nC182d9d12; N 2 methyl 3 5 dinitrophenyl 4 methyl 3 5 dinitroaniline; N N bis 3 5 dinitrotolyl amine; 3-Methylbutanoic acid; 4-Aminobutanoate; 4-Amino-5-hydroxymethyl-2-methylpyrimidine; 4-Hydroxy-benzyl alcohol; 5-Dehydro-D-gluconate; 5'-deoxyribose; L-alanine-L-glutamate; 3 hydroxyhexanoic acid; 4-aminobenzoate-glutamate; Acetate; Acetaldehyde; N-Acetyl-D-glucosamine; N-Acetyl-L-glutamate; R Acetoin; Acetyl-cystine-bimane; Beta-Alanine; Ala L asp L; Ala L glu L; Ala-L-Thr-L; D-Alanine; L-Alanine; Ala-Gln; Ala-His; Ala-Leu; L-alanylglycine; L alaninylhistidine; L alaninylleucine; L alaninylthreonine; L alaninyltryptophan; Arbutin 6-phosphate; Arbutin; L-Arginine; L-Asparagine; Arsenite; L-Aspartate; Bimane; Butyrate (n-C4:0); Calcium; Cys Gly; Choline; Citrate; Chloride; Carboxymycobactin T (R=8 carbon, final carbon is carboxyl group); CMP; CO2; Co2+; Creatine cytosol; Copper; L-Cysteine; 1 2 Diacyl sn glycerol nC181d9; 1 2 Diacyl sn glycerol nC182d9d12; Decanoate (n-C10:0); Dodecanoate (n-C12:0); 4,5-dihydroxy-2,3-pentanedione; Deoxyribose; Ethanolamine; Fe2+; Iron (Fe3+); Fe(III)dicitrate; Ferrypyoverdine P putida KT2440 specific; Folate; D-Fructose; Fumarate; D-Glucosamine; Glycolaldehyde; D-Glucose; D Gluconate; D-Gluconate; D-Glucuronate; L-Glutamine; L-Glutamate; Gly asn L; Gly asp L; Gly-Cys; Glycine; Gly-Gln; Gly glu L; Gly-Leu; Gly-Met; Gly-Phe; Gly pro L; Gly-Tyr; D-Glyceraldehyde; Glycine betaine; Glycerol 3-phosphate; Glycerol; Glycolate; L glycinylglutamine; L glycinylglutamate; Glycylglycine; Glycine-glycine-glutamine tripeptide; L Glycinylmethionine; Glycylphenylalanine; L glycinylserine; Reduced glutathione; Guanine; Hydrogen peroxide; H2O; Hydrogen sulfide; H+; Hexadecanoate (n-C16:0); L-Histidine; L histidinylglycine; L histidinylhistidine; Hexanoate (n-C6:0); Hypoxanthine; L-Isoleucine; Myo-Inositol; Iron bound extracellular staphyloferrin A; Iron bound extracellular staphyloferrin B; Potassium; D-Lactate; L-Lactate; Lactose; L-Leucine; Leucylleucine; Linoleic acid (all cis C18:2) n-6; L-Lysine; Lysine-glutamine-glycine tripeptide; L-Malate; Maltose; D-Mannose; Met L ala L C8H16N2O3S; D-Methionine; L-Methionine; L-methionine-R-sulfoxide; L-Methionine Sulfoxide; Magnesium; Manganese; D-Mannitol; Molybdate; Ammonium; NMN; Nitrite; O2; Octadecanoate (n-C18:0); Octadecenoate (n-C18:1); Octanoate (n-C8:0); Ornithine; Phenylethyl alcohol; L-Phenylalanine.

Boundary reactions, extracellular space, both ways: Protoheme C34H30FeN4O4; Phosphate; (R)-Pantothenate; Propionate (n-C3:0); Propanoyl phosphate; L-Proline; L-Prolinylglycine; Pentanoate; Putrescine; Pyoverdine P putida specific; Pyruvate; D-Ribose; Riboflavin C17H20N4O6; Sulfur; Salicylate; D-Sorbitol; L-Serine; Serine-glutamine-glycine tripeptide; Sulfite; Sulfate; Spermidine; Staphyloferrin A; Staphyloferrin B; Succinate; Sucrose; Triacylglycerol hexadecanoate; Triacylglycerol octadecanoate; Triacylglycerol nC181d9; Triacylglycerol nC182d9d12; Taurine; Thiamin; L-Threonine; Thymine; 2 4 6 Trinitrotoluene; Trehalose; L-Tryptophan; Thiosulfate; L-Tyrosine; Uracil; L-Valine; Xanthine; D-Xylose; Zinc.